# ROCK1

Organism: Mus musculus
Source: iPTMnet
Note: the organism is that of the substrates

Substrates (phosphorylation sites) (5):
- Des (desmin): T17 (UniProt); T76 (UniProt); PMID 21183079, 27565725
- Limk1 (LIM domain kinase 1): T508 (UniProt); PMID 25107909
- Myl9 (myosin, light polypeptide 9, regulatory): S20 (UniProt); PMID 17015463
- Pten (phosphatase and tensin homolog): S380 (UniProt); T382 (UniProt); T383 (UniProt); PMID 20008297
- Vasp (vasodilator-stimulated phosphoprotein): S153 (UniProt); PMID 10882740
